A compound

Properties:
- Formula: C10H18O
- Exact mass: 154.1358
- Mol weight: 154.25

Reactions:
- this compound + NADP+ <=> Geranial + NADPH + H+ (R03581, EC 1.1.1.183)
- Geranyl diphosphate + H2O <=> this compound + Diphosphate (R08396, EC 3.1.7.11, 3.1.7.3)
- this compound <=> beta-Skytanthine (R08501)
- this compound <=> Actinidine (R08502)
- this compound + [Reduced NADPH---hemoprotein reductase] + Oxygen <=> (6E)-8-Hydroxygeraniol + [Oxidized NADPH---hemoprotein reductase] + H2O (R08785, EC 1.14.14.83)
- this compound <=> (+)-Linalool (R09708, EC 5.4.4.4)
- this compound + NAD+ <=> Geranial + NADH + H+ (R10308, EC 1.1.1.347)
- Geranyl phosphate + H2O <=> this compound + Orthophosphate (R11552)
- Linalool <=> this compound (R11866, EC 5.4.4.8)

Pathways:
- Monoterpenoid biosynthesis (map00902)
- Pinene, camphor and geraniol degradation (map00907)
- Biosynthesis of plant secondary metabolites (map01060)
- Biosynthesis of terpenoids and steroids (map01062)
- Biosynthesis of alkaloids derived from terpenoid and polyketide (map01066)
- Metabolic pathways (map01100)
- Biosynthesis of secondary metabolites (map01110)
- Microbial metabolism in diverse environments (map01120)

Classification:
- Lipids > PR  Prenol lipids > PR01 Isoprenoids > PR0102 C10 isoprenoids (monoterpenes) > PR010201 Acyclic monoterpenoids
- Phytochemical compounds > Terpenoids > Monoterpenoids (C10) > Linear monoterpenes
- Secondary metabolites in pathway maps [br08011.html] > Biosynthetic pathways and modules of secondary metabolites

Name of this compound: Geraniol
KEGG compound C01500

Cross-references:
- CAS: 106-24-1
- PubChem: 4669
- ChEBI: 17447
- LIPIDMAPS: LMPR0102010016
- KNApSAcK: C00000845
- PDB-CCD: 64Z[PDBj]
- J-GLOBAL: J3.240I
